Reaction: H2O + O2 + N,N'-Bis(3-aminopropyl)-trans-2-butene-1,4-diamine <-> NH3 + H2O2 + N-(3-Aminopropyl)-N'-(3-propanal)-trans-2-butene-1,4-diamino (SABIO-RK)

Pisum sativum: diamine oxidase (EC 1.4.3.22).
  - O2 + N,N'-Bis(3-aminopropyl)-trans-2-butene-1,4-diamine + H2O => NH3 + N-(3-Aminopropyl)-N'-(3-propanal)-trans-2-butene-1,4-diamino + H2O2; pH 7, 30 °C; Km(N,N'-Bis(3-aminopropyl)-trans-2-butene-1,4-diamine) 0.001 M